g-D-glutamyl-meso-diaminopimelate peptidase
KEGG ortholog K01308
Symbol: yqgT
EC: 3.4.19.11

Functional classification:
  KEGG Orthology (KO) > Brite Hierarchies > Protein families: metabolism > Peptidases and inhibitors
  Enzymes > 3. Hydrolases > 3.4  Acting on peptide bonds (peptidases) > 3.4.19  Omega peptidases > 3.4.19.11  gamma-D-glutamyl-meso-diaminopimelate peptidase
  Peptidases and inhibitors > Metallo peptidases > Family M14: carboxypeptidase A family

Genes in model organisms:
  Bacillus subtilis subsp. subtilis 168: yqgT

Cross-references:
  COG: COG2866

References:
  Hourdou ML et al. Characterization of the sporulation-related gamma-D-glutamyl-(L)meso-diaminopimelic-acid-hydrolysing peptidase I of Bacillus sphaericus NCTC 9602 as a member of the metallo(zinc) carboxypeptidase A family. Modular design of the protein. Biochem J 292 ( Pt 2):563-70 (1993) PMID:8503890
